# TreR regulon

Organism: Clostridium bolteae ATCC BAA-613
Source: RegPrecise 3
Regulator type: Transcription factor
Regulation mode: repressor
Size: 2 genes in 1 operons
Method: comparative genomics reconstruction; positions are relative to the first gene's start codon

Regulated operons:
- treP-treA. Sites: AACTTGTTTAAACAAGAT at -89 (score 5.3); TACTTGTTTAAACAAGAT at -54 (score 4.9). Genes: treP (CLOBOL_05033): Trehalose-specific PTS system, EIIABC component (EC 2.7.1.69); treA (CLOBOL_05034): Trehalose-6-phosphate hydrolase (EC 3.2.1.93).

Biological process: Trehalose utilization
Effector: Trehalose-6-phosphate
Regulator family: GntR/Others
Regulator locus tag: CLOBOL_05032
Regulog: TreR - Clostridia-3
